MNXR187697: reaction in the MetaNetX namespace

Reaction: all-trans-(3S,3'S)-astaxanthin (MNXM4475) + H2O (WATER) = 4',4'-dihydroxyadonixanthin (MNXM818640)
Mass and charge balanced.
Compounds:
- all-trans-(3S,3'S)-astaxanthin (MNXM4475; chebi:40968), C40H52O4, charge 0, SMILES CC1=C(/C=C/C(C)=C/C=C/C(C)=C/C=C/C=C(C)/C=C/C=C(C)/C=C/C2=C(C)C(=O)[C@@H](O)CC2(C)C)C(C)(C)C[C@H](O)C1=O
- H2O (WATER; mnx:WATER), H2O, charge 0, SMILES [H]O[H]
- 4',4'-dihydroxyadonixanthin (MNXM818640; metacycM:CPD-20427), C40H54O5, charge 0, SMILES CC1=C(/C=C/C(C)=C/C=C/C(C)=C/C=C/C=C(C)/C=C/C=C(C)/C=C/C2=C(C)C(O)(O)[C@@H](O)CC2(C)C)C(C)(C)C[C@H](O)C1=O

The same reaction in each source database:
- MetaCyc RXN-18969: 4',4'-dihydroxyadonixanthin => (3S,3'S)-astaxanthin + H2O
- ModelSEED rxn47895: 3,4,3',4'-tetrahydroxy-4-keto-beta,beta-carotene = H2O + 3,3'-dihydroxy-4,4'-diketo-beta,beta-carotene
